RHEA:83043: (2R)-hydroxybutanoate + NADP(+) = 2-oxobutanoate + NADPH + H(+)

Left side:
- (2R)-hydroxybutanoate [(R)-2-hydroxybutyrate]: CHEBI:232384; formula C4H7O3, charge -1; SMILES CC[C@@H](O)C(=O)[O-]
- NADP(+) [NADP(3−)]: CHEBI:58349; formula C21H25N7O17P3, charge -3; SMILES NC(=O)c1ccc[n+]([C@@H]2O[C@H](COP(=O)([O-])OP(=O)([O-])OC[C@H]3O[C@@H](n4cnc5c(N)ncnc54)[C@H](OP(=O)([O-])[O-])[C@@H]3O)[C@@H](O)[C@H]2O)c1
Right side:
- 2-oxobutanoate: CHEBI:16763; formula C4H5O3, charge -1; SMILES CCC(=O)C(=O)[O-]
- NADPH [NADPH(4−)]: CHEBI:57783; formula C21H26N7O17P3, charge -4; SMILES NC(=O)C1=CN([C@@H]2O[C@H](COP(=O)([O-])OP(=O)([O-])OC[C@H]3O[C@@H](n4cnc5c(N)ncnc54)[C@H](OP(=O)([O-])[O-])[C@@H]3O)[C@@H](O)[C@H]2O)C=CC1
- H(+) [hydron]: CHEBI:15378; formula H, charge 1; SMILES [H+]
Reaction SMILES (left to right): CC[C@@H](O)C(=O)[O-].NC(=O)C1=CC=C[N+]([C@@H]2O[C@H](COP(=O)([O-])OP(=O)([O-])OC[C@H]3O[C@@H](N4C=NC5=C4N=CN=C5N)[C@H](OP(=O)([O-])[O-])[C@@H]3O)[C@@H](O)[C@H]2O)=C1>>CCC(=O)C(=O)[O-].NC(=O)C1=CN([C@@H]2O[C@H](COP(=O)([O-])OP(=O)([O-])OC[C@H]3O[C@@H](N4C=NC5=C4N=CN=C5N)[C@H](OP(=O)([O-])[O-])[C@@H]3O)[C@@H](O)[C@H]2O)C=CC1.[H+]
Status: approved, chemically balanced.
Gene Ontology function: GO:0050578 (2R)-2-hydroxyacid dehydrogenase (NADP+) activity
Cross-references: MetaCyc RXN-13719
Specific form of: a (2R)-2-hydroxycarboxylate + NADP(+) = a 2-oxocarboxylate + NADPH + H(+) (RHEA:35735); 2-hydroxybutanoate + NADP(+) = 2-oxobutanoate + NADPH + H(+) (RHEA:52608)

Enzymes curated in Swiss-Prot (1 proteins, 1 organisms):
- Enterococcus faecium (Streptococcus faecium): vanH, D-specific alpha-keto acid dehydrogenase (Q05709; physiological direction right-to-left; experimental; PMID:1931965)

Literature: PMID:1931965
